The TMEM205 (TMEM205) Family (TC 9.A.55)

Transporter Classification Database family. Class 9: Incompletely Characterized Transport Systems; subclass 9.A: Recognized transporters of unknown biochemical mechanism. Superfamily: Copper Resistance (CuR) Superfamily. 17 transport systems.

9.A.55.1.1  The cisplatin (Pt2+ coordinatioin complex/ Pt2+ drug complexes) exporter, TMEM205; DUF4149. Genetic polymorphisms may alter chemotheraputic responses in lung cancer patients. (Shen et al., 2010; Shen and Gottesman 2012; Wang et al. 2014). The N- and C-termini may be extracellular (Attwood et al. 2016). Human TMEM205 mediates Pt(ii)-drug export selectively towards cisplatin and oxaliplatin but not carboplatin (Gallenito et al. 2020). By mutational analyses, they showed that hTMEM205 recognizes and allows Pt(ii)-extrusion by a putative sulfur-based translocation mechanism, thereby resulting in pre-target resistance. The small endosomal recycling GTPase, RAB8, plays a role in TMEM205-associated resistance to the chemotherapeutic drug cisplatin (Shen and Gottesman 2012). Cisplatin binding to the angiogenin protein provides a new molecular pathway and target for the drug's anticancer activity (Ferraro et al. 2023).
Example: TMEM205 of Homo sapiens (Q6UW68) [Mammals]
Substrates: platinum(2+), oxaliplatin, cisplatin
Protein: TMEM205 (Q6UW68) - Transmembrane protein 205 - Homo sapiens (Human) - 4 TMS - Membrane / Multi-pass membrane protein
PMIDs: 12975309, 14702039, 15489334, 19608861

9.A.55.1.2  Uncharacterized protein of 171 aas and 4 TMSs
Example: UP of Desulfobulbus propionicus [Proteobacteria]
Protein: E8RHL4 - Putative uncharacterized protein - Desulfobulbus propionicus (strain ATCC 33891 / DSM 2032 / 1pr3) - 4 TMS

9.A.55.1.3  DUF4149 protein of 155 aas and 4 TMSs
Example: DUF4149 protein Ralstonia pickettii [Proteobacteria]
Protein: B2UGQ2 - Putative transmembrane protein - Ralstonia pickettii (strain 12J) - 4 TMS

9.A.55.1.4  Uncharacterized protein of 295 aas and 5 or 6 TMSs in a 2 + 2 + 1 TMS arrangement, possibly with another TMS towards the C-terminus of the 110 aa N-terminal hydrophilic alanine-rich domain.
Example: UP of Chlamydomonas reinhardtii (Chlamydomonas smithii) [Algae]
Proteins: A8J716 - Predicted protein - Chlamydomonas reinhardtii - 2 TMS; PNW76817.1 - hypothetical protein CHLRE_11g477500v5 - Chlamydomonas reinhardtii - 5 TMS

9.A.55.1.5  Uncharacterized protein of 167 aas and 4 TMSs.
Example: UP of Sulfurihydrogenibium azorense [Aquificae]
Protein: C1DWI6 - Uncharacterized protein - Sulfurihydrogenibium azorense (strain Az-Fu1 / DSM 15241 / OCM 825) - 4 TMS

9.A.55.1.6  Uncharacterized protein of 179 aas and 4 TMSs.
Example: UP of Leptospirillum ferrodiazotrophum [Nitrospirae]
Protein: C6HZB9 - Probable membrane protein - Leptospirillum ferrodiazotrophum - 4 TMS

9.A.55.1.7  Uncharacterized protein of 170 aas and 4 TMSs.
Example: UP of Pedosphaera parvula [Verucomicrobia]
Protein: B9XK32 - Uncharacterized protein - Pedosphaera parvula (strain Ellin514) - 4 TMS

9.A.55.1.8  Uncharacterized protein of 158 aas and 4 TMSs.
Example: UP of Chthonomonas calidirosea [Armatimonadetes]
Protein: S0EXC4 - Uncharacterized protein - Chthonomonas calidirosea (strain DSM 23976 / ICMP 18418 / T49) - 4 TMS

9.A.55.1.9  Uncharacterized DUF4149 protein of 147 aas and 4 TMSs.
Example: UP of Psychroflexus gondwanensis [Bacteroidetes]
Protein: N1WTL5 - Uncharacterized protein - Psychroflexus gondwanensis ACAM 44 - 4 TMS

9.A.55.1.10  Uncharacterized protein of 125 aas and 4 TMSs.
Example: UP of Bdellovibrio bacteriovorus [Proteobacteria]
Protein: K7ZH85 - Uncharacterized protein - Bdellovibrio bacteriovorus str. Tiberius - 4 TMS

9.A.55.1.11  Uncharacterized protein of 167 aas and 4 TMSs
Example: UP of Granulicella mallensis [Acidobacteria]
Protein: G8NT63 - Uncharacterized protein - Granulicella mallensis (strain ATCC BAA-1857 / DSM 23137 / MP5ACTX8) - 4 TMS

9.A.55.1.12  Uncharacterized protein of 135 aas and 4 TMSs
Example: UP of Glaciecola nitratireducens [Proteobacteria]
Protein: G4QM84 - Uncharacterized protein - Glaciecola nitratireducens (strain JCM 12485 / KCTC 12276 / FR1064) - 4 TMS

9.A.55.1.13  Uncharacterized protein of 165 aas and 4 TMSs
Example: UP of Halorhodospira halophila (Ectothiorhodospira halophila) [Proteobacteria]
Protein: A1WXX5 - Uncharacterized protein - Halorhodospira halophila (strain DSM 244 / SL1) - 4 TMS

9.A.55.1.14  Uncharacterized protein of 143 aas and 4 TMSs
Example: UP of Sulfobacillus acidophilus [Firmicutes]
Protein: G8TWN6 - Uncharacterized protein - Sulfobacillus acidophilus (strain ATCC 700253 / DSM 10332 / NAL) - 4 TMS

9.A.55.2.1  Uncharacterized protein of 186 aas and 4 TMSs
Example: UP of Leptosphaeria maculans (Blackleg fungus) (Phoma lingam) [Fungi]
Protein: E4ZKA3 - Putative uncharacterized protein - Leptosphaeria maculans (strain JN3 / isolate v23.1.3 / race Av1-4-5-6-7-8) (Blackleg fungus) - 4 TMS

9.A.55.2.2  Uncharacterized protein of 208 aas and 4 TMSs.
Example: UP of Wallemia sebi [Fungi]
Protein: I4YEL0 - Uncharacterized protein - Wallemia sebi (strain ATCC MYA-4683 / CBS 633.66) - 4 TMS

9.A.55.3.1  Uncharacterized protein of 169 aas and 4 TMSs.
Example: UP of Coleofasciculus chthonoplastes [Cyanobacteria]
Protein: B4W3P4 - Putative uncharacterized protein - Coleofasciculus chthonoplastes PCC 7420 - 4 TMS